MNXR95846: Antimonite transporter via uniport

Reaction: Antimonite Sb [side 1] = Antimonite Sb [side 2]
Mass and charge balanced. Transport between compartments.
Compounds:
- Antimonite Sb (MNXM164563; biggM:antim)

The same reaction in each source database:
- BiGG ANTIMt1 (Antimonite transporter via uniport): Antimonite Sb [extracellular] = Antimonite Sb [cytosol]
- BiGG EX_antim_e (Antimonite exchange): Antimonite Sb [model boundary] = Antimonite Sb [extracellular]
